Met-enkephalin-Arg-Phe
KEGG compound C16043

Properties
* Sequence: Tyr Gly Gly Phe Met Arg Phe
* Type: Peptide
* Organism: Homo sapiens

Classification
* Bioactive peptides > Neuropeptides > Endogenous opioid peptide

Cross-references
* PubChem: 47205353
* ChEBI: 80265
* NIKKAJI: J374.466C
